A KEGG ortholog group

## Pathways
Endocrine resistance (map01522)
MAPK signaling pathway (map04010)
ErbB signaling pathway (map04012)
MAPK signaling pathway - fly (map04013)
Ras signaling pathway (map04014)
cAMP signaling pathway (map04024)
FoxO signaling pathway (map04068)
Sphingolipid signaling pathway (map04071)
Mitophagy - animal (map04137)
Autophagy - animal (map04140)
Protein processing in endoplasmic reticulum (map04141)
Apoptosis (map04210)
Longevity regulating pathway - worm (map04212)
Apoptosis - fly (map04214)
Apoptosis - multiple species (map04215)
Necroptosis (map04217)
Wnt signaling pathway (map04310)
Axon regeneration (map04361)
Osteoclast differentiation (map04380)
Hippo signaling pathway - fly (map04391)
Focal adhesion (map04510)
IgSF CAM signaling (map04517)
Cadherin signaling (map04519)
Tight junction (map04530)
Toll-like receptor signaling pathway (map04620)
NOD-like receptor signaling pathway (map04621)
RIG-I-like receptor signaling pathway (map04622)
Toll and Imd signaling pathway (map04624)
C-type lectin receptor signaling pathway (map04625)
IL-17 signaling pathway (map04657)
Th1 and Th2 cell differentiation (map04658)
Th17 cell differentiation (map04659)
T cell receptor signaling pathway (map04660)
Fc epsilon RI signaling pathway (map04664)
TNF signaling pathway (map04668)
Neurotrophin signaling pathway (map04722)
Retrograde endocannabinoid signaling (map04723)
Dopaminergic synapse (map04728)
Inflammatory mediator regulation of TRP channels (map04750)
Insulin signaling pathway (map04910)
GnRH signaling pathway (map04912)
Progesterone-mediated oocyte maturation (map04914)
Prolactin signaling pathway (map04917)
Adipocytokine signaling pathway (map04920)
Relaxin signaling pathway (map04926)
Type II diabetes mellitus (map04930)
Insulin resistance (map04931)
Non-alcoholic fatty liver disease (map04932)
AGE-RAGE signaling pathway in diabetic complications (map04933)
Growth hormone synthesis, secretion and action (map04935)
Alcoholic liver disease (map04936)
Alzheimer disease (map05010)
Parkinson disease (map05012)
Huntington disease (map05016)
Spinocerebellar ataxia (map05017)
Prion disease (map05020)
Pathways of neurodegeneration - multiple diseases (map05022)
Epithelial cell signaling in Helicobacter pylori infection (map05120)
Pathogenic Escherichia coli infection (map05130)
Shigellosis (map05131)
Salmonella infection (map05132)
Pertussis (map05133)
Yersinia infection (map05135)
Chagas disease (map05142)
Toxoplasmosis (map05145)
Tuberculosis (map05152)
Hepatitis B (map05161)
Measles (map05162)
Human T-cell leukemia virus 1 infection (map05166)
Kaposi sarcoma-associated herpesvirus infection (map05167)
Epstein-Barr virus infection (map05169)
Human immunodeficiency virus 1 infection (map05170)
Coronavirus disease - COVID-19 (map05171)
Pathways in cancer (map05200)
Chemical carcinogenesis - reactive oxygen species (map05208)
Colorectal cancer (map05210)
Pancreatic cancer (map05212)
Choline metabolism in cancer (map05231)
Diabetic cardiomyopathy (map05415)
Lipid and atherosclerosis (map05417)
Fluid shear stress and atherosclerosis (map05418)

## Diseases
Lennox-Gastaut syndrome (H01813)

## Functional classification
KEGG Orthology (KO) > Brite Hierarchies > Protein families: metabolism > Protein kinases
Enzymes > 2. Transferases > 2.7  Transferring phosphorus-containing groups > 2.7.11  Protein-serine/threonine kinases > 2.7.11.24  mitogen-activated protein kinase
Protein kinases > Serine/threonine kinases: CMGC group > MAPK family [OT]

The ortholog described above: mitogen-activated protein kinase 8/9/10 (c-Jun N-terminal kinase)
KEGG ortholog K04440
Symbol: JNK
EC: 2.7.11.24

## Genes in model organisms
Homo sapiens (human): MAPK8, MAPK9, MAPK10
Mus musculus (house mouse): Mapk10, Mapk8, Mapk9
Drosophila melanogaster (fruit fly): bsk
Caenorhabditis elegans (nematode): jnk-1, kgb-1, kgb-2
Rattus norvegicus (rat): Mapk8, Mapk10, Mapk9
Danio rerio (zebrafish): mapk9, mapk8a, mapk10, mapk8b

## Cross-references
GO: 0004705

## References
Derijard B et al. JNK1: a protein kinase stimulated by UV light and Ha-Ras that binds and phosphorylates the c-Jun activation domain. Cell 76:1025-37 (1994) PMID:8137421
Miotto B and Struhl K. JNK1 phosphorylation of Cdt1 inhibits recruitment of HBO1 histone acetylase and blocks replication licensing in response to stress. Mol Cell 44:62-71 (2011) doi:10.1016/j.molcel.2011.06.021
Kawasaki M et al. A Caenorhabditis elegans JNK signal transduction pathway regulates coordinated movement via type-D GABAergic motor neurons. EMBO J 18:3604-15 (1999) doi:10.1093/emboj/18.13.3604
